9 reactions in ModelSEED biochemistry, ordered through shared intermediates.

1. rxn15887 | R08983 | 3 4-Coumaroyl-CoA + Spermidine <=> 3 CoA + 3 H+ + N1,N5,N10-Tricoumaroyl spermidine | EC 2.3.1.-
2. rxn21585 | RXN-11260.c | 3 O2 + N1,N5,N10-Tricoumaroyl spermidine + 3 Donor-H2 <=> 3 H2O + N1,N5,N10-Tricaffeoyl spermidine + 3 Acceptor | EC 1.14.-.-
3. rxn21586 | RXN-11261.c | 3 S-Adenosyl-L-methionine + N1,N5,N10-Tricaffeoyl spermidine <=> 3 S-Adenosyl-homocysteine + 3 H+ + N1,N5,N10-Triferuloyl spermidine | EC 2.1.1.-
4. rxn21587 | RXN-11262.c | 3 O2 + N1,N5,N10-Triferuloyl spermidine + 3 Donor-H2 <=> 3 H2O + N1,N5,N10-Tri-(hydroxyferuloyl)-spermidine + 3 Acceptor | EC 1.14.-.-
5. rxn21588 | RXN-11263.c | S-Adenosyl-L-methionine + N1,N5,N10-Tri-(hydroxyferuloyl)-spermidine <=> S-Adenosyl-homocysteine + H+ + N',N''-bis(5-hydroxyferuloyl)-N'''-sinapoylspermidine | EC 2.1.1.-
6. rxn21583 | RXN-11258.c | Spermidine + 3 Caffeoyl-CoA => 3 CoA + 3 H+ + N1,N5,N10-Tricaffeoyl spermidine | EC 2.3.1.-
7. rxn21584 | RXN-11259.c | Spermidine + 3 Feruloyl-CoA <=> 3 CoA + 3 H+ + N1,N5,N10-Triferuloyl spermidine | EC 2.3.1.-, 2.3.1.M34
8. rxn45367 | unnamed reaction | 3 O2 + N1,N5,N10-Triferuloyl spermidine + 3 Reduced flavin <=> 3 H2O + 3 H+ + 3 Flavin + N1,N5,N10-Tri-(hydroxyferuloyl)-spermidine
9. rxn42005 | unnamed reaction | 3 O2 + N1,N5,N10-Tricoumaroyl spermidine + 3 Reduced flavin <=> 3 H2O + 3 H+ + 3 Flavin + N1,N5,N10-Tricaffeoyl spermidine

These steps belong to the MetaCyc pathway spermidine hydroxycinnamic acid conjugates biosynthesis.
Classes: Nitrogen-Containing Secondary Compound Biosynthesis; Secondary Metabolite Biosynthesis